Organism: Candida parapsilosis CDC317
Source: YEASTRACT+ (part 1 of 2)
Targets: 3673 genes: 0 with DNA binding evidence, 3673 with expression evidence, 0 with both
Sign: positive means that the factor raises the gene's expression

RNA-seq - wt vs TF mutant (indirect evidence; PMID 25233198). Strain CDC317. Condition: Biofilm growth (SD medium, 50 mM glucose, 37.C). Genes positively regulated (11):
CPAR2_103130, CPAR2_103920, CPAR2_104670, CPAR2_108915, CPAR2_109545, CPAR2_208200, CPAR2_300610, CPAR2_403610, CPAR2_503710, CPAR2_800230, CPAR2_803030

RNA-seq - wt vs TF mutant (indirect evidence; PMID 25233198). Strain CDC317. Condition: Biofilm growth (SD medium, 50 mM glucose, 37.C). Genes negatively regulated (6):
CPAR2_106360, CPAR2_108240, CPAR2_110430, CPAR2_403830, CPAR2_407250, CPAR2_601610

RNA-seq analysis - WT vs TF Deletion (indirect evidence; PMID 25233198). Strain CLIB214. Condition: Grown in SD medium with 50 mM glucose at 37 ºC to and A600 of 1. Transcription factor gene deletion. Genes negatively regulated (1814):
18S-rRNA, 5.8S-rRNA, 5S-rRNA, AAC1, AOX2, ARG1, ARG5,6, ARG8, ARO1, ARO2, ATP1, ATP6, BAT21, CDC60, CEK1, COX4, CPA1, CPAR2_100040, CPAR2_100050, CPAR2_100070, CPAR2_100080, CPAR2_100090, CPAR2_100140, CPAR2_100180, CPAR2_100190,
CPAR2_100210, CPAR2_100220, CPAR2_100230, CPAR2_100240, CPAR2_100250, CPAR2_100260, CPAR2_100380, CPAR2_100390, CPAR2_100430, CPAR2_100440, CPAR2_100450, CPAR2_100530, CPAR2_100540, CPAR2_100580, CPAR2_100600, CPAR2_100610, CPAR2_100660, CPAR2_100770, CPAR2_100780, CPAR2_100830, CPAR2_100840, CPAR2_100890, CPAR2_100900, CPAR2_100900.1, CPAR2_100920,
CPAR2_100940, CPAR2_100950, CPAR2_100970, CPAR2_101020, CPAR2_101070, CPAR2_101110, CPAR2_101120, CPAR2_101140, CPAR2_101160, CPAR2_101210, CPAR2_101340, CPAR2_101390, CPAR2_101410, CPAR2_101470, CPAR2_101480, CPAR2_101500, CPAR2_101580, CPAR2_101590, CPAR2_101620, CPAR2_101670, CPAR2_101680, CPAR2_101870, CPAR2_101920, CPAR2_101960, CPAR2_101970,
CPAR2_101980, CPAR2_102020, CPAR2_102030, CPAR2_102050, CPAR2_102120, CPAR2_102160, CPAR2_102170, CPAR2_102260, CPAR2_102320, CPAR2_102330, CPAR2_102350, CPAR2_102450, CPAR2_102460, CPAR2_102470, CPAR2_102500, CPAR2_102630, CPAR2_102640, CPAR2_102660, CPAR2_102700, CPAR2_102710, CPAR2_102770, CPAR2_102780, CPAR2_102810, CPAR2_102820, CPAR2_102830,
CPAR2_102840, CPAR2_102860, CPAR2_102880, CPAR2_102930, CPAR2_102990, CPAR2_103020, CPAR2_103030, CPAR2_103040, CPAR2_103050, CPAR2_103120, CPAR2_103150, CPAR2_103180, CPAR2_103190, CPAR2_103220, CPAR2_103250, CPAR2_103280, CPAR2_103290, CPAR2_103370, CPAR2_103400, CPAR2_103420, CPAR2_103440, CPAR2_103470, CPAR2_103480, CPAR2_103490, CPAR2_103500,
CPAR2_103570, CPAR2_103580, CPAR2_103650, CPAR2_103730, CPAR2_103740, CPAR2_103750, CPAR2_103790, CPAR2_103800, CPAR2_103820, CPAR2_103850, CPAR2_103860, CPAR2_103890, CPAR2_103910, CPAR2_103940, CPAR2_103980, CPAR2_104020, CPAR2_104030, CPAR2_104040, CPAR2_104110, CPAR2_104130, CPAR2_104160, CPAR2_104195, CPAR2_104200, CPAR2_104300, CPAR2_104320,
CPAR2_104380, CPAR2_104400, CPAR2_104410, CPAR2_104510, CPAR2_104550, CPAR2_104560, CPAR2_104630, CPAR2_104680, CPAR2_104700, CPAR2_104710, CPAR2_104720, CPAR2_104800, CPAR2_104840, CPAR2_104890, CPAR2_104960, CPAR2_104970, CPAR2_104980, CPAR2_105030, CPAR2_105050, CPAR2_105120, CPAR2_105130, CPAR2_105170, CPAR2_105310, CPAR2_105320, CPAR2_105330,
CPAR2_105350, CPAR2_105370, CPAR2_105460, CPAR2_105500, CPAR2_105540, CPAR2_105570, CPAR2_105600, CPAR2_105610, CPAR2_105630, CPAR2_105660, CPAR2_105670, CPAR2_105730, CPAR2_105770, CPAR2_105790, CPAR2_105800, CPAR2_105810, CPAR2_105820, CPAR2_105840, CPAR2_105850, CPAR2_105870, CPAR2_105880, CPAR2_105900, CPAR2_105930, CPAR2_105940, CPAR2_105960,
CPAR2_105970, CPAR2_105980, CPAR2_106020, CPAR2_106030, CPAR2_106040, CPAR2_106060, CPAR2_106120, CPAR2_106150, CPAR2_106190, CPAR2_106250, CPAR2_106280, CPAR2_106290, CPAR2_106300, CPAR2_106350, CPAR2_106440, CPAR2_106470, CPAR2_106600, CPAR2_106610, CPAR2_106620, CPAR2_106650, CPAR2_106780, CPAR2_106790, CPAR2_106810, CPAR2_106820, CPAR2_106830,
CPAR2_106860, CPAR2_106890, CPAR2_106900, CPAR2_106910, CPAR2_106950, CPAR2_106960, CPAR2_107040, CPAR2_107060, CPAR2_107080, CPAR2_107090, CPAR2_107110, CPAR2_107140, CPAR2_107150, CPAR2_107160, CPAR2_107180, CPAR2_107190, CPAR2_107200, CPAR2_107220, CPAR2_107250, CPAR2_107300, CPAR2_107350, CPAR2_107430, CPAR2_107480, CPAR2_107490, CPAR2_107530,
CPAR2_107540, CPAR2_107550, CPAR2_107570, CPAR2_107600, CPAR2_107640, CPAR2_107650, CPAR2_107660, CPAR2_107670, CPAR2_107710, CPAR2_107730, CPAR2_107760, CPAR2_107820, CPAR2_107830, CPAR2_107860, CPAR2_107920, CPAR2_107930, CPAR2_107950, CPAR2_107960, CPAR2_108000, CPAR2_108010, CPAR2_108100, CPAR2_108130, CPAR2_108140, CPAR2_108150, CPAR2_108170,
CPAR2_108180, CPAR2_108220, CPAR2_108290, CPAR2_108350, CPAR2_108390, CPAR2_108440, CPAR2_108460, CPAR2_108500, CPAR2_108550, CPAR2_108580, CPAR2_108610, CPAR2_108650, CPAR2_108670, CPAR2_108720, CPAR2_108750, CPAR2_108770, CPAR2_108800, CPAR2_108940, CPAR2_109000, CPAR2_109010, CPAR2_109030, CPAR2_109090, CPAR2_109100, CPAR2_109120, CPAR2_109140,
CPAR2_109160, CPAR2_109170, CPAR2_109190, CPAR2_109210, CPAR2_109260, CPAR2_109320, CPAR2_109330, CPAR2_109350, CPAR2_109360, CPAR2_109370, CPAR2_109410, CPAR2_109430, CPAR2_109490, CPAR2_109500, CPAR2_109520, CPAR2_109620, CPAR2_109670, CPAR2_109700, CPAR2_109720, CPAR2_109730, CPAR2_109940, CPAR2_109980, CPAR2_110000, CPAR2_110030, CPAR2_110070,
CPAR2_110090, CPAR2_110120, CPAR2_110170, CPAR2_110220, CPAR2_110330, CPAR2_110340, CPAR2_200050, CPAR2_200070, CPAR2_200120, CPAR2_200160, CPAR2_200170, CPAR2_200230, CPAR2_200270, CPAR2_200290, CPAR2_200300, CPAR2_200390, CPAR2_200420, CPAR2_200450, CPAR2_200500, CPAR2_200520, CPAR2_200590, CPAR2_200610, CPAR2_200650, CPAR2_200690, CPAR2_200730,
CPAR2_200770, CPAR2_200780, CPAR2_200850, CPAR2_200860, CPAR2_200870, CPAR2_200900, CPAR2_200930, CPAR2_200970, CPAR2_201000, CPAR2_201010, CPAR2_201030, CPAR2_201060, CPAR2_201090, CPAR2_201100, CPAR2_201110, CPAR2_201210, CPAR2_201250, CPAR2_201270, CPAR2_201360, CPAR2_201370, CPAR2_201400, CPAR2_201410, CPAR2_201470, CPAR2_201480, ERG2,
CPAR2_201550, CPAR2_201570, CPAR2_201580, CPAR2_201620, CPAR2_201630, CPAR2_201720, CPAR2_201820, CPAR2_201840, CPAR2_201890, CPAR2_201980, CPAR2_202010, CPAR2_202020, CPAR2_202040, CPAR2_202140, CPAR2_202150, CPAR2_202160, CPAR2_202190, CPAR2_202200, CPAR2_202210, CPAR2_202250, CPAR2_202330, CPAR2_202340, CPAR2_202440, CPAR2_202470, CPAR2_202480,
CPAR2_202510, CPAR2_202530, CPAR2_202550, CPAR2_202600, CPAR2_202610, CPAR2_202630, CPAR2_202670, CPAR2_202680, CPAR2_202760, CPAR2_202780, CPAR2_202870, CPAR2_202890, CPAR2_202900, CPAR2_202950, CPAR2_202990, CPAR2_203000, CPAR2_203060, CPAR2_203070, CPAR2_203090, CPAR2_203100, CPAR2_203120, CPAR2_203190, CPAR2_203200, CPAR2_203230, CPAR2_203240,
CPAR2_203260, CPAR2_203280, CPAR2_203310, CPAR2_203320, CPAR2_203360, CPAR2_203410, CPAR2_203420, CPAR2_203460, GND1, CPAR2_203530, CPAR2_203600, CPAR2_203680, CPAR2_203700, CPAR2_203740, CPAR2_203760, CPAR2_203770, CPAR2_203800, CPAR2_203840, CPAR2_203880, CPAR2_203890, CPAR2_203920, CPAR2_204010, CPAR2_204020, CPAR2_204030, CPAR2_204040,
CPAR2_204060, CPAR2_204090, CPAR2_204120, CPAR2_204130, CPAR2_204140, CPAR2_204190, CPAR2_204230, CPAR2_204240, CPAR2_204250, CPAR2_204260, CPAR2_204280, CPAR2_204290, CPAR2_204330, CPAR2_204370, CPAR2_204380, CPAR2_204390, CPAR2_204400, CPAR2_204410, CPAR2_204470, CPAR2_204510, CPAR2_204520, CPAR2_204580, CPAR2_204670, CPAR2_204730, CPAR2_204740,
CPAR2_204750, CPAR2_204760, CPAR2_204770, CPAR2_204800, CPAR2_204810, CPAR2_204860, CPAR2_204920, CPAR2_204930, CPAR2_205000, CPAR2_205020, CPAR2_205030, CPAR2_205040, CPAR2_205050, CPAR2_205080, CPAR2_205100, CPAR2_205140, CPAR2_205150, CPAR2_205160, CPAR2_205210, CPAR2_205270, CPAR2_205300, CPAR2_205320, CPAR2_205360, CPAR2_205380, CPAR2_205390,
CPAR2_205430, CPAR2_205440, CPAR2_205450, CPAR2_205460, CPAR2_205470, CPAR2_205490, CPAR2_205570, CPAR2_205590, CPAR2_205600, CPAR2_205630, CPAR2_205710, CPAR2_205730, CPAR2_205760, CPAR2_205840, CPAR2_205860, CPAR2_205875, CPAR2_205880, CPAR2_205950, CPAR2_205980, CPAR2_206010, CPAR2_206020, CPAR2_206030, CPAR2_206070, CPAR2_206090, CPAR2_206140,
CPAR2_206150, CPAR2_206160, CPAR2_206180, CPAR2_206290, CPAR2_206310, CPAR2_206440, CPAR2_206470, CPAR2_206480, CPAR2_206490, CPAR2_206500, CPAR2_206570, CPAR2_206630, CPAR2_206640, CPAR2_206680, CPAR2_206690, CPAR2_206780, CPAR2_206890, CPAR2_206930, CPAR2_206940, CPAR2_206960, CPAR2_206980, CPAR2_207110, CPAR2_207160, CPAR2_207190, CPAR2_207200,
CPAR2_207210, CPAR2_207220, CPAR2_207230, CPAR2_207300, CPAR2_207310, CPAR2_207320, CPAR2_207340, CPAR2_207390, CPAR2_207410, CPAR2_207460, CPAR2_207480, CPAR2_207550, CPAR2_207620, CPAR2_207760, CPAR2_207790, CPAR2_207860, CPAR2_207880, CPAR2_207980, CPAR2_207990, CPAR2_208010, CPAR2_208090, CPAR2_208100, CPAR2_208110, CPAR2_208130, CPAR2_208270,
CPAR2_208330, CPAR2_208340, CPAR2_208380, CPAR2_208430, CPAR2_208440, CPAR2_208450, CPAR2_208460, CPAR2_208470, CPAR2_208480, CPAR2_208520, CPAR2_208530, CPAR2_208570, CPAR2_208620, CPAR2_208730, CPAR2_208740, CPAR2_208850, CPAR2_208880, CPAR2_208930, CPAR2_208970, CPAR2_209020, CPAR2_209080, CPAR2_209090, CPAR2_209120, CPAR2_209130, CPAR2_209170,
CPAR2_209180, CPAR2_209190, CPAR2_209200, CPAR2_209210, CPAR2_209230, CPAR2_209240, CPAR2_209250, CPAR2_209290, CPAR2_209300, CPAR2_209360, CPAR2_209410, CPAR2_209430, CPAR2_209470, CPAR2_209510, CPAR2_209540, CPAR2_209550, CPAR2_209580, CPAR2_209590, CPAR2_209600, CPAR2_209610, CPAR2_209630, CPAR2_209670, CPAR2_209740, CPAR2_209760, CPAR2_209770,
CPAR2_209830, CPAR2_209860, CPAR2_209870, CPAR2_209880, CPAR2_209910, CPAR2_209920, CPAR2_209930, CPAR2_209940, CPAR2_209980, CPAR2_210000, CPAR2_210020, CPAR2_210030, CPAR2_210040, CPAR2_210050, CPAR2_210060, CPAR2_210070, CPAR2_210100, CPAR2_210130, CPAR2_210140, CPAR2_210230, CPAR2_210240, CPAR2_210310, CPAR2_210320, CPAR2_210330, CPAR2_210345,
CPAR2_210350, CPAR2_210360, CPAR2_210370, CPAR2_210380, CPAR2_210470, CPAR2_210490, CPAR2_210500, CPAR2_210510, CPAR2_210540, CPAR2_210670, CPAR2_210730, CPAR2_210740, CPAR2_210760, CPAR2_210770, CPAR2_210780, CPAR2_210810, CPAR2_210870, CPAR2_210940, CPAR2_210950, CPAR2_211010, CPAR2_211020, CPAR2_211100, CPAR2_211220, CPAR2_211260, CPAR2_211290,
CPAR2_211300, CPAR2_211330, CPAR2_211390, CPAR2_211450, CPAR2_211470, CPAR2_211510, CPAR2_211550, CPAR2_211560, CPAR2_211570, CPAR2_211580, CPAR2_211590, IDH2, CPAR2_211620, CPAR2_211640, CPAR2_211670, CPAR2_211700, CPAR2_211720, CPAR2_211730, CPAR2_211760, CPAR2_211770, CPAR2_211780, CPAR2_211810, CPAR2_211850, CPAR2_211880, CPAR2_211900,
CPAR2_211930, CPAR2_211980, CPAR2_212060, CPAR2_212120, CPAR2_212140, CPAR2_212150, CPAR2_212170, CPAR2_212280, CPAR2_212320, CPAR2_212360, CPAR2_212380, CPAR2_212390, CPAR2_212400, CPAR2_212420, CPAR2_212440, CPAR2_212450, CPAR2_212480, CPAR2_212500, CPAR2_212540, CPAR2_212680, CPAR2_212710, CPAR2_212720, CPAR2_212730, CPAR2_212760, CPAR2_212780,
CPAR2_212810, CPAR2_212820, CPAR2_212880, CPAR2_212900, CPAR2_212930, CPAR2_212960, CPAR2_213000, CPAR2_213010, CPAR2_213030, CPAR2_213040, CPAR2_213050, SOD4, CPAR2_213130, CPAR2_213140, CPAR2_213150, CPAR2_213160, CPAR2_213170, CPAR2_213190, CPAR2_213220, CPAR2_213230, CPAR2_213240, CPAR2_213250, CPAR2_213260, CPAR2_213360, CPAR2_213390,
CPAR2_213500, CPAR2_213510, CPAR2_213550, CPAR2_213580, CPAR2_213600, CPAR2_213620, CPAR2_213660, CPAR2_213720, CPAR2_213740, CPAR2_213850, CPAR2_213910, CPAR2_213960, CPAR2_213990, CPAR2_214060, CPAR2_214080, CPAR2_214090, CPAR2_214100, CPAR2_214140, CPAR2_300030, CPAR2_300070, CPAR2_300080, CSA1, CPAR2_300140, CPAR2_300160, CPAR2_300230,
CPAR2_300260, CPAR2_300290, CPAR2_300310, CPAR2_300340, CPAR2_300360, CPAR2_300400, CPAR2_300450, CPAR2_300460, CPAR2_300570, CPAR2_300580, CPAR2_300590, CPAR2_300600, CPAR2_300620, CPAR2_300630, CPAR2_300640, CPAR2_300680, CPAR2_300720, CPAR2_300760, CPAR2_300770, CPAR2_300780, CPAR2_300870, CPAR2_300940, CPAR2_300960, CPAR2_300990, CPAR2_301010,
CPAR2_301150, CPAR2_301230, CPAR2_301240, CPAR2_301260, CPAR2_301400, CPAR2_301410, CPAR2_301420, CPAR2_301430, CPAR2_301500, CPAR2_301510, SSR1, CPAR2_301600, CPAR2_301610, CPAR2_301700, CPAR2_301710, CPAR2_301720, CPAR2_301840, CPAR2_301870, CPAR2_301940, CPAR2_302040, CPAR2_302090, CPAR2_302180, CPAR2_302200, CPAR2_302220, CPAR2_302270,
CPAR2_302280, CPAR2_302300, CPAR2_302320, CPAR2_302330, CPAR2_302380, CPAR2_302420, CPAR2_302460, CPAR2_302470, CPAR2_302530, CPAR2_302570, CPAR2_302620, CPAR2_302710, CPAR2_302800, CPAR2_302930, CPAR2_302940, CPAR2_302960, CPAR2_302990, CPAR2_303030, CPAR2_303060, CPAR2_303070, CPAR2_303120, CPAR2_303130, CPAR2_303140, CPAR2_303160, CPAR2_303180,
CPAR2_303300, CPAR2_303340, CPAR2_303360, CPAR2_303400, CPAR2_303460, CPAR2_303490, CPAR2_303530, CPAR2_303560, CPAR2_303610, CPAR2_303640, CPAR2_303670, CPAR2_303680, CPAR2_303720, CPAR2_303790, CPAR2_303800, CPAR2_303870, CPAR2_303910, CPAR2_303950, CPAR2_303960, CPAR2_303970, CPAR2_304070, CPAR2_304080, CPAR2_304090, CPAR2_304120, CPAR2_304170,
CPAR2_304190, CPAR2_304220, CPAR2_400090, CPAR2_400095, CPAR2_400130, CPAR2_400310, CPAR2_400410, CPAR2_400420, CPAR2_400430, CPAR2_400450, CPAR2_400470, CPAR2_400480, CPAR2_400490, CPAR2_400520, CPAR2_400550, CPAR2_400560, CPAR2_400570, CPAR2_400600, CPAR2_400610, CPAR2_400730, CPAR2_400800, CPAR2_400820, CPAR2_400840, PGA53, CPAR2_400920,
CPAR2_400930, CPAR2_401000, CPAR2_401020, CPAR2_401120, CPAR2_401130, CPAR2_401140, CPAR2_401170, CPAR2_401240, CPAR2_401250, CPAR2_401270, CPAR2_401290, CPAR2_401300, CPAR2_401320, CPAR2_401370, CPAR2_401390, CPAR2_401420, CPAR2_401430, CPAR2_401510, CPAR2_401530, CPAR2_401590, BGL2, CPAR2_401630, CPAR2_401680, CPAR2_401690, CPAR2_401720,
CPAR2_401730, CPAR2_401740, CPAR2_401760, CPAR2_401780, CPAR2_401810, CPAR2_401840, CPAR2_401900, CPAR2_401950, CPAR2_402020, CPAR2_402060, CPAR2_402070, CPAR2_402100, CPAR2_402110, CPAR2_402120, CPAR2_402160, CPAR2_402170, CPAR2_402190, CPAR2_402220, CPAR2_402240, CPAR2_402280, CPAR2_402290, CPAR2_402350, CPAR2_402360, CPAR2_402390, CPAR2_402400,
CPAR2_402470, CPAR2_402530, CPAR2_402540, CPAR2_402560, CPAR2_402610, CPAR2_402630, CPAR2_402770, CPAR2_402780, CPAR2_402820, CPAR2_402830, CPAR2_402920, CPAR2_402940, CPAR2_402960, CPAR2_402990, CPAR2_403050, CPAR2_403070, CPAR2_403090, CPAR2_403110, CPAR2_403120, CPAR2_403160, CPAR2_403210, CPAR2_403250, CPAR2_403270, CPAR2_403280, CPAR2_403310,
CPAR2_403320, CPAR2_403360, CPAR2_403380, CPAR2_403390, CPAR2_403450, CPAR2_403460, CPAR2_403470, HWP1, CPAR2_403570, CPAR2_403670, CPAR2_403720, CPAR2_403740, CPAR2_403750, CPAR2_403770, CPAR2_403850, CPAR2_403860, CPAR2_403890, CPAR2_403940, CPAR2_403970, CPAR2_403990, CPAR2_404010, CPAR2_404070, CPAR2_404110, CPAR2_404220, CPAR2_404340,
CPAR2_404360, CPAR2_404420, CPAR2_404430, CPAR2_404440, CPAR2_404450, CPAR2_404460, CPAR2_404510, CPAR2_404530, CPAR2_404580, CPAR2_404650, CPAR2_404700, CPAR2_404750, ALS7, ERG6, CPAR2_405020, CPAR2_405040, CPAR2_405060, CPAR2_405080, CPAR2_405140, CPAR2_405150, CPAR2_405180, CPAR2_405210, CPAR2_405230, CPAR2_405260, CPAR2_405330,
CPAR2_405350, CPAR2_405430, CPAR2_405440, NCE102, CPAR2_405560, CPAR2_405590, CPAR2_405630, CPAR2_405650, CPAR2_405730, CPAR2_405910, CPAR2_405920, CPAR2_405960, CPAR2_406070, CPAR2_406080, CPAR2_406090, CPAR2_406100, CPAR2_406110, CPAR2_406120, CPAR2_406130, CPAR2_406140, CPAR2_406190, CPAR2_406210, CPAR2_406220, CPAR2_406260, CPAR2_406270,
CPAR2_406280, CPAR2_406310, CPAR2_406370, CPAR2_406380, CPAR2_406420, CPAR2_406470, CPAR2_406530, CPAR2_406550, CPAR2_406560, CPAR2_406580, CPAR2_406600, CPAR2_406610, CPAR2_406650, CPAR2_406700, CPAR2_406710, CPAR2_406720, ERG9, CPAR2_406820, CPAR2_406860, CPAR2_406910, CPAR2_406920, CPAR2_406960, CPAR2_406970, CPAR2_407040, CPAR2_407060,
CPAR2_407090, CPAR2_407150, CPAR2_407160, CPAR2_407180, CPAR2_407210, CPAR2_407300, CPAR2_407330, CPAR2_407340, CPAR2_407370, CPAR2_407400, CPAR2_407480, CPAR2_407530, CPAR2_407550, CPAR2_407620, CPAR2_407770, CPAR2_407810, CPAR2_407850, CPAR2_407870, CPAR2_407900, CPAR2_407910, CPAR2_407980, CPAR2_500020, CPAR2_500030, CPAR2_500070, CPAR2_500090,
CPAR2_500130, CPAR2_500150, CPAR2_500200, CPAR2_500230, CPAR2_500290, CPAR2_500300, CPAR2_500320, CPAR2_500330, CPAR2_500350, CPAR2_500380, CPAR2_500400, CPAR2_500440, CPAR2_500470, CPAR2_500480, CPAR2_500560, CPAR2_500570, CPAR2_500620, CPAR2_500650, CPAR2_500680.1, CPAR2_500700, CPAR2_500720, CPAR2_500780, CPAR2_500850, CPAR2_500890, CPAR2_500900,
SAP10, CPAR2_500940, CPAR2_500950, CPAR2_501000, CPAR2_501080, CPAR2_501090, CPAR2_501110, CPAR2_501130, CPAR2_501180, CPAR2_501240, CPAR2_501300, CPAR2_501320, CPAR2_501330, CPAR2_501370, CPAR2_501415, CPAR2_501420, CPAR2_501430, CPAR2_501440, CPAR2_501460, CPAR2_501470, CPAR2_501480, CPAR2_501540, CPAR2_501600, CPAR2_501620, CPAR2_501630,
CPAR2_501660, CPAR2_501680, CPAR2_501750, CPAR2_501760, CPAR2_501810, CPAR2_501820, CPAR2_501830, CPAR2_501840, CPAR2_501845, CPAR2_501850, CPAR2_501860, CPAR2_501940, CPAR2_501950, CPAR2_501960, CPAR2_501970, CPAR2_501980, CPAR2_502000, CPAR2_502050, CPAR2_502080, CHT21, CPAR2_502180, CPAR2_502210, CPAR2_502230, CPAR2_502270, CPAR2_502310,
CPAR2_502320, CPAR2_502360, CPAR2_502440, CPAR2_502530, CPAR2_502630, CPAR2_502660, CPAR2_502690, CPAR2_502700, CPAR2_502740, CPAR2_502840, CPAR2_502860, CPAR2_502880, CPAR2_502910, CPAR2_502940, ERG4, CPAR2_502990, CPAR2_503000, CPAR2_503010, CPAR2_503020, CPAR2_503030, CPAR2_503050, CPAR2_503100, CPAR2_503110, CPAR2_503120, CPAR2_503140,
CPAR2_503160, CPAR2_503180, UTR2, CPAR2_503230, CPAR2_503300, CPAR2_503350, CPAR2_503360, CPAR2_503440, CPAR2_503450, CPAR2_503480, CPAR2_503510, CPAR2_503550, CPAR2_503560, CPAR2_503570, CPAR2_503600, CPAR2_503630, CPAR2_503700, CPAR2_503720, CPAR2_503740, CPAR2_503760, CPAR2_503820, CPAR2_503940, CPAR2_503970, CPAR2_504020, CPAR2_504040,
CPAR2_504070, CPAR2_504100, CPAR2_504110, CPAR2_504120, CPAR2_504160, CPAR2_504180, CPAR2_504200, CPAR2_504210, CPAR2_504220, CPAR2_600050, CPAR2_600120, CPAR2_600210, CPAR2_600250, CPAR2_600290, CPAR2_600310, CPAR2_600330, CPAR2_600350, CPAR2_600370, CPAR2_600380, CPAR2_600400, CPAR2_600410, HYR31, CPAR2_600540, CPAR2_600580, CPAR2_600690,
CPAR2_600740, CPAR2_600800, CPAR2_600880, CPAR2_600890, CPAR2_600910, CPAR2_601010, CPAR2_601040, CPAR2_601110, CPAR2_601130, CPAR2_601160, CPAR2_601170, CPAR2_601240, CPAR2_601260, CPAR2_601270, CPAR2_601280, CPAR2_601310, CPAR2_601410, CPAR2_601460, CPAR2_601490, CPAR2_601520, CPAR2_601550, CPAR2_601620, CPAR2_601690, CPAR2_601700, CPAR2_601720,
CPAR2_601800, CPAR2_601840, CPAR2_601910, CPAR2_601950, CPAR2_601960, CPAR2_601990, CPAR2_602020, CPAR2_602030, CPAR2_602040, CPAR2_602110, CPAR2_602130, CPAR2_602160, CPAR2_602170, CPAR2_602180, CPAR2_602230, CPAR2_602280, CPAR2_602290, CPAR2_602300, CPAR2_602320, CPAR2_602330, CPAR2_602390, CPAR2_602400, CPAR2_602410, CPAR2_602480, CPAR2_602580,
CPAR2_602620, CPAR2_602640, CPAR2_602680, CPAR2_602720, CPAR2_602730, CPAR2_602740, CPAR2_602770, CPAR2_602780, CPAR2_602800, CPAR2_602810, CPAR2_602820, CPAR2_602880, CPAR2_602900, CPAR2_602950, CPAR2_602980, CPAR2_602990, CPAR2_603000, CPAR2_603020, CPAR2_603120, CPAR2_603260, CPAR2_603280, CPAR2_603290, CPAR2_603375, CPAR2_603390, CPAR2_603400,
CPAR2_603430, CPAR2_603460, CPAR2_603520, CPAR2_603550, CPAR2_603560, CPAR2_603590, CPAR2_603610, CPAR2_603660, CPAR2_603670, CPAR2_603690, CPAR2_603700, CPAR2_603720, CPAR2_603760, CPAR2_603790, CPAR2_700150, CPAR2_700170, CPAR2_700190, CPAR2_700200, CPAR2_700220, CPAR2_700260, CPAR2_700310, CPAR2_700320, CPAR2_700340, CPAR2_700360, CPAR2_700370,
CPAR2_700480, CPAR2_700540, CPAR2_700560, CPAR2_700580, CPAR2_700590, CPAR2_700600, CPAR2_700770, CPAR2_700780, CPAR2_700930, CPAR2_700990, CPAR2_701000, CPAR2_701010, CPAR2_701060, CPAR2_701070, CPAR2_701090, CPAR2_701120, CPAR2_701130, CPAR2_701190, CPAR2_701200, CPAR2_701300, CPAR2_701320, CPAR2_701350, CPAR2_701370, CPAR2_701410, CPAR2_701540,
CPAR2_701710, CPAR2_701740, CPAR2_701760, CPAR2_701800, CPAR2_701820, CPAR2_701830, CPAR2_701870, CPAR2_701940, CPAR2_701960, CPAR2_702000, CPAR2_702010, CPAR2_702100, CPAR2_702110, CPAR2_702130, CPAR2_702160, CPAR2_702190, CPAR2_702200, CPAR2_702210, CPAR2_702220, CPAR2_702230, CPAR2_702250, CPAR2_702260, CPAR2_702280, CPAR2_702300, CPAR2_702320,
CPAR2_702370, CPAR2_702390, CPAR2_702420, CPAR2_702430, CPAR2_702460, CPAR2_702470, CPAR2_702500, CPAR2_702520, CPAR2_702530, CPAR2_702560, CPAR2_702610, CPAR2_702620, CPAR2_702680, SAP91, CPAR2_702750, CPAR2_702990, CPAR2_703020, CPAR2_703030, CPAR2_703070, CPAR2_703090, CPAR2_703150, CPAR2_703180, CPAR2_703250, CPAR2_703390, CPAR2_703410,
CPAR2_703480, CPAR2_703490, CPAR2_703520, CPAR2_703540, CPAR2_703640, CPAR2_703650, CPAR2_703710, CPAR2_703740, CPAR2_703770, CPAR2_703790, CPAR2_703840, CPAR2_703850, CPAR2_703870, CPAR2_703930, CPAR2_703980, CPAR2_704030, CPAR2_704040, CPAR2_704050, CPAR2_704090, CPAR2_704140, CPAR2_704150, CPAR2_704230, CPAR2_704240, CPAR2_704360, CPAR2_800100,
CPAR2_800110, CPAR2_800120, CPAR2_800150, CPAR2_800220, CPAR2_800270, CPAR2_800280, CPAR2_800320, CPAR2_800350, CPAR2_800360, CPAR2_800380, CPAR2_800400, CPAR2_800470, CPAR2_800480, CPAR2_800510, CPAR2_800530, CPAR2_800590, CPAR2_800620, CPAR2_800630, CPAR2_800680, CPAR2_800690, CPAR2_800730, CPAR2_800740, CPAR2_800770, CPAR2_800780, CPAR2_800800,
CPAR2_800840, CPAR2_800850, CPAR2_800900, CPAR2_800920, CPAR2_800930, CPAR2_800990, CPAR2_801010, CPAR2_801090, CPAR2_801110, CPAR2_801160, CPAR2_801170, CPAR2_801210, CPAR2_801330, CPAR2_801340, CPAR2_801350, CPAR2_801430, CPAR2_801520, CPAR2_801530, CPAR2_801570, CPAR2_801600, CPAR2_801610, CPAR2_801640, CPAR2_801680, CPAR2_801710, CPAR2_801720,
CPAR2_801790, CPAR2_801870, CPAR2_801930, CPAR2_801940, CPAR2_801980, CPAR2_801990, CPAR2_802020, CPAR2_802110, CPAR2_802120, CPAR2_802160, CPAR2_802170, CPAR2_802230, CPAR2_802240, CPAR2_802250, CPAR2_802260, CPAR2_802320, CPAR2_802340, CPAR2_802350, CPAR2_802380, CPAR2_802520, CPAR2_802570, CPAR2_802640, CPAR2_802660, CPAR2_802680, CPAR2_802770,
CPAR2_802800, CPAR2_802810, CPAR2_802860, CPAR2_802920, CPAR2_802970, CPAR2_802980, CPAR2_803040, CPAR2_803060, CPAR2_803090, CPAR2_803120, CPAR2_803140, CPAR2_803150, CPAR2_803245, CPAR2_803260, CPAR2_803290, CPAR2_803350, CPAR2_803450, CPAR2_803540, CPAR2_803600, CPAR2_803610, CPAR2_803620, CPAR2_803630, CPAR2_803640, CPAR2_803650, CPAR2_803720,
CPAR2_803750, CPAR2_803770, CPAR2_803780, CPAR2_803810, CPAR2_803880, CPAR2_803910, CPAR2_803920, CPAR2_803930, CPAR2_803950, CPAR2_803970, CPAR2_804060, CPAR2_804080, CPAR2_804130, CPAR2_804190, CPAR2_804260, CPAR2_804270, CPAR2_804320, CPAR2_804330, CPAR2_804360, CPAR2_804410, CPAR2_804460, CPAR2_804470, CPAR2_804490, CPAR2_804500, CPAR2_804510,
CPAR2_804530, CPAR2_804550, CPAR2_804560, CPAR2_804570, CPAR2_804610, CPAR2_804620, CPAR2_804670, CPAR2_804710, CPAR2_804740, CPAR2_804760, CPAR2_804840, CPAR2_804850, CPAR2_804860, CPAR2_804870, CPAR2_804900, CPAR2_804930, CPAR2_804970, CPAR2_805030, CPAR2_805080, CPAR2_805100, CPAR2_805150, CPAR2_805170, CPAR2_805190, CPAR2_805200, CPAR2_805210,
CPAR2_805230, CPAR2_805280, CPAR2_805300, CPAR2_805310, CPAR2_805320, CPAR2_805330, CPAR2_805410, CPAR2_805440, CPAR2_805460, CPAR2_805510, CPAR2_805530, CPAR2_805550, CPAR2_805560, CPAR2_805570, CPAR2_805590, CPAR2_805610, CPAR2_805630, CPAR2_805660, CPAR2_805680, CPAR2_805740, CPAR2_805750, CPAR2_805780, CPAR2_805790, CPAR2_805830, CPAR2_805840,
CPAR2_805860, CPAR2_805910, CPAR2_805920, CPAR2_805930, CPAR2_805950, CPAR2_805990, CPAR2_806030, CPAR2_806040, CPAR2_806050, CPAR2_806090, CPAR2_806170, CPAR2_806200, CPAR2_806220, CPAR2_806280, CPAR2_806290, CPAR2_806310, CPAR2_806320, CPAR2_806330, CPAR2_806350, CPAR2_806360, CPAR2_806380, CPAR2_806390, CPAR2_806400, CPAR2_806420, CPAR2_806450,
CPAR2_806460, CPAR2_806480, PIR1, CPAR2_806500, CPAR2_806510, CPAR2_806620, CPAR2_806690, CPAR2_806730, CPAR2_806750, CPAR2_806800, CPAR2_806840, CPAR2_806890, CPAR2_806960, CPAR2_806970, CPAR2_807000, CPAR2_807060, CPAR2_807260, CPAR2_807300, CPAR2_807310, CPAR2_807320, CPAR2_807340, CPAR2_807390, CPAR2_807530, CPAR2_807540, CPAR2_807570,
CPAR2_807620, CPAR2_807630, CPAR2_807640, CPAR2_807680, CPAR2_807690, CPAR2_807770, CPAR2_807780, CPAR2_807800, CPAR2_807810, CPAR2_807820, CPAR2_807830, CPAR2_807840, CPAR2_807850, CPAR2_807920, CPAR2_807940, CPAR2_807960, CPAR2_807980, CPAR2_807990, CPAR2_808000, CPAR2_808020, CPAR2_808070, CPAR2_808090, CPAR2_808180, CPAR2_808190, CPAR2_808200,
CPAR2_808250, CPAR2_808260, CPAR2_808270, CPAR2_808310, CPAR2_808350, CPAR2_808360, CPAR2_808480, CPAR2_808520, CPAR2_808530, CPAR2_808630, CPAR2_808670, CPAR2_808700, CPAR2_808820, CPAR2_808840, CPAR2_808860, CPAR2_808870, CPAR2_808880, CPAR2_808890, CPAR2_808900, CPAR2_808930, CPAR2_808990, CPAR2_809000, CPH1, CPR-C1, CYC1,
CapafMp01, CapafMp02, CapafMp06, CapafMp06.1, CapafMp06.2, CapafMp10, CapafMp11, CapafMp12, CapafMr01, CapafMr02, ECM42, EFG1, FAS1, FAS2, FAV1, FAV3, FET3, GCN4, GDH3, GDX1, GLC7, GLK1, HIS1, HIS3, HIS7,
HOM3, HSP60, ILV1, ILV5, KGD1, KGD2, KRE1, LAP4, LAT1, LPD1, LSC1, MBF1, MDJ1, MDR1, MES1, MGE1, MGM101, MNP1, MNT2, MRPL4, MTP1, NAR1, NUC1, OLE1, PCL1,
PCL5, PDA1, PDB1, PDC11, PDR16, PGI1, PHO15, RPO21, RTA3, SAP7, SAPP1, SAPP3, SCR2, SCR3, SMF12, SOU2, TPO3, TRP3, TUF1, UPC2, VAS1, WSC1, XOG1, YHM2, ZWF1,
tA(AGC)1, tE(UUC)4, tM(CAU)6mt, tP(AGG)1, tS(AGA)1, tS(GCU)2mt, tS(UGA)1, tT(AGU)1, tV(AAC)2, tV(CAC)1, tW(CCA)2, tY(GUA)1, ITS1, ITS2

Regulon: CPAR2_603440 regulon
Systematic name: CPAR2_603440
